RORA: innate immunity interactions
Curated in InnateDB. Organism: Homo sapiens.

- RORA interacts with COPS5 (physical association). two hybrid, PMID 15604093
- RORA interacts with FOXP3 (physical association). two hybrid, PMID 18354202
- RORA interacts with LSP1 (physical association). two hybrid, PMID 15604093
- RORA interacts with MAP4 (physical association). two hybrid, PMID 15604093
- RORA interacts with NME1 (physical association). two hybrid, PMID 8858107
- RORA interacts with Nme1 (physical association). two hybrid, PMID 8858107
- RORA interacts with PNRC1 (physical association). two hybrid, PMID 15604093
- RORA interacts with PNRC2 (physical association). two hybrid, PMID 15604093
- RORA interacts with PRDM7 (physical association). two hybrid, PMID 15604093
- RORA interacts with PROX1 (physical association). two hybrid, PMID 15604093
- RORA interacts with PSMC5 (physical association). two hybrid, PMID 15604093
- RORA interacts with SRC (physical association). two hybrid, PMID 15604093